Automatic matches of the figure's words to Homo sapiens gene names (unchecked): GZMB, JAK1, JAK2, PLA2R1, APC, IL20RA, ICOS, C2, STAT3, SOX2, IL20RB, IL19, IL24
Automatic matches of the figure's words to Mus musculus gene names (unchecked): Gzmb, Tht, Jak1, Jak2, Pla2r1, Apc, Il20ra, Icos, C2, Stat3, ag, Sox2, Il20rb, Il19, Il20, Il24

Caption: Structures, distributions, interactions and biological functions of B7-H3 and putative receptors. Three proteins have been identified as potential B7-H3 receptors, including TLT-2 (A), IL20RA (B) and PLA2R1 (C). TLT-2 is widely expressed on the surface of myeloid, B and T cells, and its function in specific cell types has been separately studied. TLT-2 plays a proinflammatory role in CD8+ T cells, neutrophils and microglia while reducing the Th1 immune response and blocking Th1 differentiation when activated on monocytes. The effect of B7-H3 binding to TLT-2 on CD8+ T cells is controversial, and the functional interaction between B7-H3 and TLT-2 in other cell types remains unknown (A). Little is known about the specific cell types that express IL20RA and PLA2R1 and their cell type-specific functions. IL20RA activation enhances breast cancer cell stemness and establishes an immunosuppressive TME via the JAK1/STAT3 signaling pathway, while modulation of the TME via the JAK1/STAT3 pathway through IL20RA and IL20RB is still disputed, requiring more robust and direct evidence (B). PLA2R1 has been indicated as a tumor-suppressive regulator that induces breast cancer cell apoptosis and inhibits transformation to renal cell carcinoma (C). Considering the diverse roles of B7-H3 in the TME, other unknown receptors must be reported continuously. Human B7-H3 gene locates in 15q24.1 and has 12 exons encoding 316 amino acids; the structure of B7-H3 (4IgB7-H3 here, the major isoform in humanity) comprises two identical pairs of extracellular lgV-like and IgC-like domains, a transmembrane region and a 45-aa cytoplasmic tail. Seven B7-H family members (B7-H1 to B7-H7) and their receptors expressed on T cells are also displayed, where B7-H3 binds to TLT-2, IL20RA, PLA2R1 and other interesting as yet unknown receptors. “+” in green indicates the immunostimulatory (positive) signal, and “−” in red indicates the immunosuppressive (negative) signal (D). TME, tumor microenvironment
Paper: Immune checkpoint of B7-H3 in cancer: from immunology to clinical immunotherapy. Binghao Zhao, et al. J Hematol Oncol. 2022;15:153. PMC9597993, F2
Pathway figure: Immune checkpoint of B7-H3 in cancer: from immunology to clinical immunotherapy
